One subsystem of iCHOv1, a genome-scale metabolic model of Cricetulus griseus: 8 reactions and 3 genes.

reaction | equation | compartment | EC | gene rule | PMID
Cysteamine oxygenase | Cysteamine + O2 → H+ + Hypotaurine; 2-Aminoethanesulfinic acid | cytosol | 1.13.11.19 | - | -
Hypotaurine oxidase | 2 Hypotaurine; 2-Aminoethanesulfinic acid + O2 → 2 Taurine | cytosol | - | - | -
Taurine transport (sodium symport) (cytosol to peroxisome) | Chloride [cytosol] + 2 Sodium [cytosol] + Taurine [cytosol] ⇌ Chloride [peroxisome/glyoxysome] + 2 Sodium [peroxisome/glyoxysome] + Taurine [peroxisome/glyoxysome] | several | - | Slc6a6 | -
Hypotaurine:NAD+ oxidoreductase Taurine and hypotaurine metabolism EC:1.8.1.3 | H2O + Hypotaurine; 2-Aminoethanesulfinic acid + NAD+ → H+ + NADH + Taurine | cytosol | - | - | -
Cysteine oxidase | L-Cysteine + O2 → 3-Sulfino-L-alanine + 2 H+ | cytosol | 1.13.11.20 | Cdo1 | -
3-Sulfino-L-alanine carboxy-lyase | 3-Sulfino-L-alanine + 2 H+ → CO2 + Hypotaurine; 2-Aminoethanesulfinic acid | cytosol | 4.1.1.29 | Csad | -
Cysteinesulfinic acid oxidase | 2 3-Sulfino-L-alanine + 2 H+ + O2 → 2 L-Cysteate | cytosol | - | - | -
3-Sulfoalanine carboxy-lyase | L-Cysteate + H+ → CO2 + Taurine | cytosol | 4.1.1.15, 4.1.1.29 | Csad | -

Subsystem: TAURINE AND HYPOTAURINE METABOLISM